Pathway figure: Phosphoinositide 3-kinase-Akt-mammalian target of rapamycin (PI3K-Akt-mTOR) signaling pathway
Paper: The PI3K-Akt-mTOR Signaling Pathway in Human Acute Myeloid Leukemia (AML) Cells. Ina Nepstad, et al. Int J Mol Sci. 2020 Apr;21(8):2907. PMC7215987, F1
Possible Homo sapiens genes, matched automatically to the figure's text: PDK1, PTEN, IRS1, RHEB, TSC2, TSC1, MTOR, DEPTOR, RICTOR, EIF4E

Caption: Overview of the phosphoinositide 3-kinase-Akt-mammalian target of rapamycin (PI3K-Akt-mTOR) signaling pathway. Following ligation of cell surface receptors (e.g., growth factor receptors) phosphorylated receptor tyrosine kinases (RTK) recruits scaffolding proteins, which bind to the regulatory p85 subunit of PI3K. A subsequent activation of the catalytic subunits of PI3K generates phosphatidylinositol 3,4,5- trisphosphates (PIP3). Phosphoinositide-dependent kinase-1 (PDK1) and Akt proteins are then recruited to the plasma membrane, inducing the phosphorylation of Akt on Thr308 by PDK1. This is followed by activation of Akt on Ser473 by the mTOR complex 2 (mTORC2); this second phosphorylation is necessary for complete activation. Akt controls the activation of mTOR complex 1 (mTORC1) by constraining the GTPase activity of the TSC1/TSC2 complex towards the Ras-related GTP-binding protein ras homologue enriched in brain (RHEB) that associates to mTORC1 and phosphorylates mTOR. The mTORC1 induces cap-dependent messenger RNA (mRNA) translation by phosphorylating 4EBP1, leading to the formation of eIF4F and the inhibition of autophagy. Both mTORC1 and PDK1 can directly activate S6K1, which in turn activates S6, and hence facilitates protein synthesis and cell growth. Positive regulation (activation/stimulation) of the pathways is presented as black arrows, and negative regulation (inhibition) of the pathways is presented as red blunt-ended lines. The abbreviations shown in the figure can be found in the list of abbreviations.
